# SN-38 + UDP-glucuronate <=> SN38 glucuronide + UDP
KEGG reaction R08259

Equation:
SN-38 + UDP-glucuronate <=> SN38 glucuronide + UDP

Compounds:
- UDP (C00015, C9H14N2O12P2)
- UDP-glucuronate (C00167, C15H22N2O18P2)
- SN-38 (C11173, C22H20N2O5)
- SN38 glucuronide (C11376, C28H28N2O11)

Substrate-product pairs:
- UDP / UDP-glucuronate (RC00005)
- SN-38 / SN38 glucuronide (RC00171)

Pathways:
- Drug metabolism - other enzymes (map00983)

Enzymes:
- glucuronosyltransferase (EC 2.4.1.17)

Orthologs:
- glucuronosyltransferase (UGT, K00699): human UGT2B11, UGT2A1, UGT2B28, UGT1A10, UGT1A8, UGT1A7, UGT1A6, UGT1A5, UGT1A9, UGT1A4, UGT1A1, UGT1A3, UGT2A2, UGT2B4, UGT2B7, UGT2B10, UGT2B15, UGT2B17, UGT2A3

Comment:
- UGT1A1

Cross-references:
- RHEA: 63699
